Pathway: glycerophospholipid metabolism
Organism: Lysinibacillus sphaericus (strain C3-41)

Class: Membrane lipid metabolism

Member: Glycerol-3-phosphate dehydrogenase [NAD(P)+], gene gpsA (Bsph_1921), UniProt B1HT97, EC 1.1.1.94
  dihydroxyacetone phosphate + NADH + H(+) => sn-glycerol 3-phosphate + NAD(+) [RHEA:11092]
  dihydroxyacetone phosphate + NADPH + H(+) => sn-glycerol 3-phosphate + NADP(+) [RHEA:11096]
  Location: Cytoplasm
  Function: Catalyzes the reduction of the glycolytic intermediate dihydroxyacetone phosphate (DHAP) to sn-glycerol 3-phosphate (G3P), the key precursor for phospholipid synthesis.
  Evidence for the pathway: by sequence model
Member: Heptaprenylglyceryl phosphate synthase, gene pcrB (Bsph_0224), UniProt B1HTW4, EC 2.5.1.n9
  sn-glycerol 1-phosphate + all-trans-heptaprenyl diphosphate = 3-heptaprenyl-sn-glycero-1-phosphate + diphosphate [RHEA:33495]
  Cofactors: Mg(2+)
  Function: Prenyltransferase that catalyzes in vivo the transfer of the heptaprenyl moiety of heptaprenyl pyrophosphate (HepPP; 35 carbon atoms) to the C3 hydroxyl of sn-glycerol-1-phosphate (G1P), producing heptaprenylglyceryl phosphate (HepGP). This reaction is an ether-bond-formation step in the biosynthesis of archaea-type G1P-based membrane lipids found in Bacillales.
  Evidence for the pathway: by sequence model
